Pyridoxine 5'-phosphate biosynthesis in Campylobacter jejuni subsp. jejuni serotype O:2 (strain ATCC 700819 / NCTC 11168)

Class: Cofactor biosynthesis

Sub-pathway: pyridoxine 5'-phosphate from D-erythrose 4-phosphate
Step 3 of 5: Phosphoserine aminotransferase, gene serC (Cj0326), UniProt Q9PIH3, EC 2.6.1.52
  O-phospho-L-serine + 2-oxoglutarate = 3-phosphooxypyruvate + L-glutamate [RHEA:14329]
  4-(phosphooxy)-L-threonine + 2-oxoglutarate = (R)-3-hydroxy-2-oxo-4-phosphooxybutanoate + L-glutamate [RHEA:16573]
  Cofactors: pyridoxal 5'-phosphate
  Location: Cytoplasm
  Evidence for the pathway: by sequence model
Step 4 of 5: 4-hydroxythreonine-4-phosphate dehydrogenase, gene pdxA (Cj1239), UniProt Q9PN58, EC 1.1.1.262
  4-(phosphooxy)-L-threonine + NAD(+) = 3-amino-2-oxopropyl phosphate + CO2 + NADH [RHEA:32275]
  Cofactors: Zn(2+), Mg(2+), Co(2+)
  Location: Cytoplasm
  Function: Catalyzes the NAD(P)-dependent oxidation of 4-(phosphooxy)-L-threonine (HTP) into 2-amino-3-oxo-4-(phosphooxy)butyric acid which spontaneously decarboxylates to form 3-amino-2-oxopropyl phosphate (AHAP).
  Evidence for the pathway: by sequence model
Step 5 of 5: Pyridoxine 5'-phosphate synthase, gene pdxJ (Cj1238), UniProt Q9PN59, EC 2.6.99.2
  3-amino-2-oxopropyl phosphate + 1-deoxy-D-xylulose 5-phosphate = pyridoxine 5'-phosphate + phosphate + 2 H2O + H(+) [RHEA:15265]
  Location: Cytoplasm
  Evidence for the pathway: by sequence model
